MNXR119422: reaction in the MetaNetX namespace

Reaction: S-adenosyl-L-homocysteine (MNXM1102167) + H(+) (MNXM1) + ladanein (MNXM59681) = S-adenosyl-L-methionine (MNXM1363767) + scutellarein 7-methyl ether (MNXM82481)
Mass and charge balanced.
Compounds:
- S-adenosyl-L-homocysteine (MNXM1102167; chebi:57856), C14H20N6O5S, charge 0, SMILES NC1=NC=NC2=C1N=CN2[C@@H]1O[C@H](CSCC[C@H]([NH3+])C(=O)[O-])[C@@H](O)[C@H]1O
- H(+) (MNXM1; mnx:PROTON), H, charge 1, SMILES [H+]
- ladanein (MNXM59681; chebi:192702), C17H14O6, charge 0, SMILES COC1=CC=C(C2=CC(=O)C3=C(C=C(OC)C(O)=C3O)O2)C=C1
- S-adenosyl-L-methionine (MNXM1363767; chebi:59789), C15H23N6O5S, charge 1, SMILES C[S+](CC[C@H]([NH3+])C(=O)[O-])C[C@H]1O[C@@H](N2C=NC3=C2N=CN=C3N)[C@H](O)[C@@H]1O
- scutellarein 7-methyl ether (MNXM82481; chebi:192701), C16H12O6, charge 0, SMILES COC1=CC2=C(C(=O)C=C(C3=CC=C(O)C=C3)O2)C(O)=C1O
EC numbers: 2.1.1

The same reaction in each source database:
- MetaCyc RXN-15529: S-adenosyl-L-methionine + scutellarein 7-methyl ether => ladanein + S-adenosyl-L-homocysteine + H+
- Rhea 73239: scutellarein 7-methyl ether + S-adenosyl-L-methionine = ladanein + S-adenosyl-L-homocysteine + H(+)
- ModelSEED rxn48093: S-Adenosyl-L-methionine + 5,6-dihydroxy-2-(4-hydroxyphenyl)-7-methoxy-4H-1-benzopyran-4-one = S-Adenosyl-homocysteine + H+ + 5,6-dihydroxy-7-methoxy-2-(4-methoxyphenyl)-4H-
